# ATP:selenide, water phosphotransferase
KEGG reaction R03595

## Equation
ATP + Hydrogen selenide + H2O <=> AMP + Selenophosphoric acid + Orthophosphate

## Compounds
H2O (C00001, H2O)
ATP (C00002, C10H16N5O13P3)
Orthophosphate (C00009, H3PO4)
AMP (C00020, C10H14N5O7P)
Hydrogen selenide (C01528, H2Se)
Selenophosphoric acid (C05172, H3PO3Se)

## Substrate-product pairs
ATP / AMP (RC00002)
Hydrogen selenide / Selenophosphoric acid (RC02878)

## Pathways
Selenocompound metabolism (map00450)
Metabolic pathways (map01100)

## Enzymes
selenide, water dikinase (EC 2.7.9.3)

## Orthologs
selenide, water dikinase (selD, SEPHS, K01008): human SEPHS2, SEPHS1; E. coli selD

## Cross-references
RHEA: 18740
